Kinetic measurements of one enzymatic reaction
Homo sapiens: alcohol dehydrogenase (NADP+) (EC 1.1.1.2), AKR1A1 (P14550). Source: Reduction of trioses by NADPH-dependent aldo-keto reductases. Aldose reductase, methylglyoxal, and diabetic complications (PMID 1537826).
  forward direction; tissue placenta; rate law Michaelis-Menten; pH 7, 25 °C; Km(Hydroxyacetone) 0.0519 M, concentration(NADPH) 0.0001 M, kcat/Km(Hydroxyacetone) 28.33 M^-1 s^-1, kcat 1.517 s^-1
Homo sapiens: aldehyde reductase (EC 1.1.1.21), AKR1B1 (P15121). Source: Reduction of trioses by NADPH-dependent aldo-keto reductases. Aldose reductase, methylglyoxal, and diabetic complications (PMID 1537826).
  forward direction; tissue placenta; rate law Michaelis-Menten; pH 7, 25 °C; Km(Hydroxyacetone) 0.0022 M, kcat 1.217 s^-1, concentration(NADPH) 0.0001 M, kcat/Km(Hydroxyacetone) 566.7 M^-1 s^-1
  forward direction; tissue placenta; rate law Michaelis-Menten; pH 7, 25 °C; concentration(NADPH) 0.0001 M, kcat/Km(Hydroxyacetone) 300 M^-1 s^-1, Km(Hydroxyacetone) 0.0015 M, kcat 0.45 s^-1
Pyrococcus furiosus: alcohol dehydrogenase (EC 1.1.1.1), adhA (O73949). Source: Genetic and biochemical characterization of a short-chain alcohol dehydrogenase from the hyperthermophilic archaeon Pyrococcus furiosus (PMID 11358525).
  forward direction

Reaction: H+ + NADPH + Hydroxyacetone <-> NADP+ + 1,2-Propanediol (SABIO-RK)